Text mining of the figure suggests these Homo sapiens genes: SDC4, WNT5A, RYK, ROR2, WNT11, ZNRF3, RNF43, LGR4, CTNNB1, LRP5, LRP6, WNT3, NIN

Caption: Fzd7 receptor complexes and signalling output. (A) Fzd7 (Fz7) can associate with Lrp5/6 to transmit canonical Wnt signaling from ligands including Wnt3. However RNF43/ZNRF3 ubiquitylates Fzd7 and targets it for internalisation and protesomal degradation, thus resulting in turn-over of the receptor complex and low canonical Wnt signaling; (B) In the presence of Lgr4/5, and RSPO it is RNF43/ZNRF3 which is internalised and degraded and thus Fzd7/Lrp5/6 remains on the cell surface to transmit Wnt signalling and canonical signalling output is high; (C) Fzd7 can associate with Ror2 or Ryk to transmit non-canonical Wnt signals from ligands including Wnt5 or Wnt 11, either via PCP or Ca2+; (D) Fzd7 can associate with G Protein α (GP α) to transmit signals from Wnt8 via the PCP pathway; (E) Fzd7 can associate with Syndican4 (Sdc4) and R-Spo to transmit Wnt5a signals via internalisation of the whole receptor complex and ligand which then activates PCP signaling.
Paper: Frizzled7: A Promising Achilles’ Heel for Targeting the Wnt Receptor Complex to Treat Cancer. Toby Phesse, et al. Cancers (Basel). 2016 May;8(5):50. PMC4880867, F1
Pathway figure: Fzd7 receptor complexes and signalling output
